Suggested mechanism by which L
Swine-Derived Probiotic Lactobacillus plantarum Modulates Porcine Intestinal Endogenous Host Defense Peptide Synthesis Through TLR2/MAPK/AP-1 Signaling Pathway. Jing Wang, et al. Front Immunol. 2019;10:2691. PMC6877743, F7

Suggested mechanism by which L. plantarum ZLP001 modulates porcine intestinal endogenous host defense peptide (HDP) synthesis. L. plantarum ZLP001 may induce porcine HDP expression and secretion through toll-like receptor (TLR)2 recognition as well as extracellular signal-regulated kinase (ERK)1/2/c-jun N-terminal kinase (JNK) and c-jun/c-fos pathway activation.

Automatic matches of the figure's words to Homo sapiens gene names (unchecked): TLR2, MAPK8, MAPK3, MAPK1, JUN, FOS, CRK, TLR1, TLR3, TLR4, TLR5, TLR6, TLR7, TLR8, TLR9, TLR10, MAPK9, MAPK10, MAPK11, MAPK12, MAPK13, MAPK14, AIMP2, GRAP2, AHSA1, POLDIP2
